# L10_leader regulon

Organism: Clostridium bartlettii DSM 16795
Source: RegPrecise 3
Regulator type: RNA regulatory element
Size: 2 genes in 1 operons
Method: comparative genomics reconstruction; positions are relative to the first gene's start codon

Regulated operons:
Operon rplJ-rplL
  Element: AAAAACGAATAGATT... at -161 (score 75.1)
  rplJ (CLOBAR_00085): LSU ribosomal protein L10p (P0)
  rplL (CLOBAR_00086): LSU ribosomal protein L7/L12 (P1/P2)

Biological process: Ribosome biogenesis
Regulator family: RF00557
Regulog: L10_leader - Clostridiaceae
